5-(N-methyl-N-isobutyl)amiloride
Homo sapiens, Comparative Toxicogenomics Database, MeSH C056369

Interactions in context:
- 5-(N-methyl-N-isobutyl)amiloride inhibits the reaction [lipopolysaccharide, E coli O55-B5 results in increased expression of CCL2 protein] (PMID 12107048)
- 5-(N-methyl-N-isobutyl)amiloride inhibits the reaction [IL1B protein results in increased secretion of CXCL8 protein] (PMID 12065299)
- 5-(N-methyl-N-isobutyl)amiloride inhibits the reaction [lipopolysaccharide, E coli O55-B5 results in increased expression of CXCL8 protein] (PMID 12107048)
- 5-(N-methyl-N-isobutyl)amiloride inhibits the reaction [lipopolysaccharide, E coli O55-B5 affects the localization of and results in increased activity of NFKB1 protein] (PMID 12107048)
- 5-(N-methyl-N-isobutyl)amiloride inhibits the reaction [lipopolysaccharide, E coli O55-B5 affects the localization of and results in increased activity of RELA protein] (PMID 12107048)

Effects on cell and tissue processes:
- 5-(N-methyl-N-isobutyl)amiloride results in increased cell death, in Umbilical Veins, Endothelium, Cell Line (PMID 19302589)
